MNXR192615: reaction in the MetaNetX namespace

Reaction: UDP + alpha-D-Gal-(1->4)-beta-D-Gal-(1<->1')-Cer(d18:1(4E)) = UDP-alpha-D-galactose + a beta-D-galactosyl-(1<->1')-N-acylsphing-4-enine
Not balanced or not checked.
Compounds:
- UDP (MNXM1102128; chebi:58223), C9H11N2O12P2, charge -3, SMILES O=C1C=CN([C@@H]2O[C@H](COP(=O)([O-])OP(=O)([O-])[O-])[C@@H](O)[C@H]2O)C(=O)N1
- alpha-D-Gal-(1->4)-beta-D-Gal-(1<->1')-Cer(d18:1(4E)) (MNXM1104230; chebi:143595), C31H56NO13*, charge 0, SMILES [*]C(=O)N[C@@H](CO[C@@H]1O[C@H](CO)[C@H](O[C@H]2O[C@H](CO)[C@H](O)[C@H](O)[C@H]2O)[C@H](O)[C@H]1O)[C@H](O)/C=C/CCCCCCCCCCCCC
- UDP-alpha-D-galactose (MNXM1104754; chebi:66914), C15H22N2O17P2, charge -2, SMILES O=C1C=CN([C@@H]2O[C@H](COP(=O)([O-])OP(=O)([O-])O[C@H]3O[C@H](CO)[C@H](O)[C@H](O)[C@H]3O)[C@@H](O)[C@H]2O)C(=O)N1
- a beta-D-galactosyl-(1<->1')-N-acylsphing-4-enine (MNXM1364157; chebi:18390), C25H46NO8*, charge 0, SMILES [*]C(=O)N[C@@H](CO[C@@H]1O[C@H](CO)[C@H](O)[C@H](O)[C@H]1O)[C@H](O)/C=C/CCCCCCCCCCCCC

The same reaction in each source database:
- Rhea 60060: a beta-D-galactosyl-(1<->1')-N-acylsphing-4-enine + UDP-alpha-D-galactose = alpha-D-Gal-(1->4)-beta-D-Gal-(1<->1')-Cer(d18:1(4E)) + UDP + H(+)
